Causal activity model. Organism: Schizosaccharomyces pombe, Schizosaccharomyces pombe 972h-.

1. ATP:3'-cytidine-cytidine-tRNA adenylyltransferase activity, enabled by cca2 [GO_REF:0000033, PMID 30528393]
   occurs in: mitochondrial matrix [GO_REF:0000111]
   part of: mitochondrial tRNA 3'-end processing [GO_REF:0000033, PMID 30528393]
   is constitutively upstream of step 5 (slm3 tRNA-uridine 2-sulfurtransferase activity) [GO_REF:0000033, PMID 30528393]; step 2 (tit1 tRNA dimethylallyltransferase activity) [GO_REF:0000033, PMID 30528393]

2. tRNA dimethylallyltransferase activity, enabled by tit1 [GO_REF:0000033]
   input: prenyl diphosphate(3-) (located in mitochondrial matrix) [GO_REF:0000033]
   occurs in: mitochondrial matrix [GO_REF:0000111]
   part of: tRNA modification [GO_REF:0000033]
   is constitutively upstream of step 7 (ala1 alanine-tRNA ligase activity) [GO_REF:0000033]

3. GTPase activity, enabled by mss1 [GO_REF:0000002]
   occurs in: mitochondrial matrix [GO_REF:0000111]
   part of: mitochondrial tRNA wobble uridine modification [GO_REF:0000024]
   directly positively regulates (+) step 6 (ips1 tRNA 5-taurinomethyluridine synthase activity)

4. cysteine desulfurase activity, enabled by nfs1 [GO_REF:0000024, GO_REF:0000033]
   occurs in: mitochondrial matrix [GO_REF:0000024]
   part of: mitochondrial tRNA wobble position uridine thiolation [GO_REF:0000111]
   provides input for step 5 (slm3 tRNA-uridine 2-sulfurtransferase activity) [GO_REF:0000024, GO_REF:0000033]

5. tRNA-uridine 2-sulfurtransferase activity, enabled by slm3 [GO_REF:0000051]
   occurs in: mitochondrial matrix [GO_REF:0000111]
   part of: mitochondrial tRNA wobble position uridine thiolation [GO_REF:0000024]
   provides input for step 6 (ips1 tRNA 5-taurinomethyluridine synthase activity) [GO_REF:0000051]

6. tRNA 5-taurinomethyluridine synthase activity, enabled by ips1 [GO_REF:0000024]
   occurs in: mitochondrial matrix [GO_REF:0000036]
   part of: mitochondrial tRNA wobble uridine modification [GO_REF:0000033]
   is constitutively upstream of ACA codon-amino acid adaptor activity; step 7 (ala1 alanine-tRNA ligase activity) [GO_REF:0000003]

7. alanine-tRNA ligase activity, enabled by ala1 [GO_REF:0000033]
   input: SPMITTRNAALA.01; L-alanine zwitterion (located in mitochondrial matrix) [GO_REF:0000033]
   occurs in: mitochondrial matrix [GO_REF:0000111]
   part of: tRNA aminoacylation for protein translation [GO_REF:0000033]
   provides input for step 8 (tuf1 protein-macromolecule adaptor activity) [GO_REF:0000033]

8. protein-macromolecule adaptor activity, enabled by tuf1 [PMID 28132884]
   input: alpha-aminoacyl-tRNA; mitochondrial small ribosomal subunit
   occurs in: mitochondrial matrix [GO_REF:0000024]
   part of: mitochondrial translational elongation [GO_REF:0000033, PMID 15695360]

9. transmembrane transporter activity, enabled by protein
   prenyl diphosphate(3-) (located in cytosol) => prenyl diphosphate(3-) (located in mitochondrial matrix)

Gene products: SPMITTRNAALA.01, ala1, cca2, ips1, mss1, nfs1, slm3, tit1, tuf1

Model: mitochondrial tRNA modification (GO:0070900 ) alanine